MNXR104528: Squalene epoxidase endoplasmic reticular NAD

Reaction: NADH (MNXM10) + squalene (MNXM1363956) + H(+) (MNXM1) + O2 (MNXM735438) = (S)-2,3-epoxysqualene (MNXM727928) + NAD(+) (MNXM8) + H2O (WATER)
Mass and charge balanced.
Compounds:
- NADH (MNXM10; chebi:57945), C21H27N7O14P2, charge -2, SMILES NC(=O)C1=CN([C@@H]2O[C@H](COP(=O)([O-])OP(=O)([O-])OC[C@H]3O[C@@H](N4C=NC5=C4N=CN=C5N)[C@H](O)[C@@H]3O)[C@@H](O)[C@H]2O)C=CC1
- squalene (MNXM1363956; chebi:15440), C30H50, charge 0, SMILES CC(C)=CCC/C(C)=C/CC/C(C)=C/CC/C=C(\C)CC/C=C(\C)CCC=C(C)C
- H(+) (MNXM1; mnx:PROTON), H, charge 1, SMILES [H+]
- O2 (MNXM735438; chebi:15379), O2, charge 0, SMILES O=O
- (S)-2,3-epoxysqualene (MNXM727928; chebi:15441), C30H50O, charge 0, SMILES CC(C)=CCC/C(C)=C/CC/C(C)=C/CC/C=C(\C)CC/C=C(\C)CC[C@@H]1OC1(C)C
- NAD(+) (MNXM8; chebi:57540), C21H26N7O14P2, charge -1, SMILES NC(=O)C1=CC=C[N+]([C@@H]2O[C@H](COP(=O)([O-])OP(=O)([O-])OC[C@H]3O[C@@H](N4C=NC5=C4N=CN=C5N)[C@H](O)[C@@H]3O)[C@@H](O)[C@H]2O)=C1
- H2O (WATER; mnx:WATER), H2O, charge 0, SMILES [H]O[H]

The same reaction in each source database:
- BiGG SQLErx (Squalene epoxidase endoplasmic reticular NAD): S  Squalene 2 3 epoxide C30H50O + H2O H2O + Nicotinamide adenine dinucleotide = H+ + Nicotinamide adenine dinucleotide - reduced + O2 O2 + Squalene C30H50
- ModelSEED rxn13399 (Squalene epoxidase, endoplasmic reticular (NAD); SQLErx; Squalene epoxidase (NAD)): NADH + O2 + H+ + Supraene = H2O + NAD + Squalene 2,3-oxide
- VMH SQLE: O2 + h + Nicotinamide adenine dinucleotide - reduced + squalene => Water + Nicotinamide adenine dinucleotide + (S)-2,3-epoxysqualene
- VMH SQLEi: O2 + h + Nicotinamide adenine dinucleotide - reduced + squalene => Water + Nicotinamide adenine dinucleotide + (S)-2,3-epoxysqualene
- VMH SQLErev: Water + Nicotinamide adenine dinucleotide + (S)-2,3-epoxysqualene => O2 + h + Nicotinamide adenine dinucleotide - reduced + squalene
